flumetralin
Xenopus laevis, Comparative Toxicogenomics Database, MeSH C000617134

Interactions in context:
- flumetralin inhibits the reaction [[6-fluorotestosterone co-treated with Norgestrel] binds to and results in increased activity of AR.L protein] (PMID 33049310)
- flumetralin binds to and results in increased activity of ESR1.L protein (PMID 33049310)
- flumetralin binds to and results in increased activity of ESR2.L protein (PMID 33049310)
- flumetralin binds to and results in increased activity of THRA.L protein (PMID 33049310)
